Results of pathway prediction and network modeling showing interactions between genes containing SNPs associated with risk for breast cancer and genes involved in the Notch signaling and other biological pathways based on the Asian population
Associating GWAS Information with the Notch Signaling Pathway Using Transcription Profiling. Chindo Hicks, et al. Cancer Inform. 2011;10:93-108. PMC3091413, Figure 5

Results of pathway prediction and network modeling showing interactions between genes containing SNPs associated with risk for breast cancer and genes involved in the Notch signaling and other biological pathways based on the Asian population. Nodes represent genes and vertices represent interactions. The color code denotes the biological process in which the genes are involved as defined in . The color codes in the vertices indicate the experimental techniques or a combination thereof used to confirm the relationship between the genes as determined by the experiments reported in the literature. Candidate genes containing SNPs associated with risk for breast cancer are shown in red, genes involved in the Notch signaling pathway are shown in blue and novel genes are shown in black.

Possible Homo sapiens genes, matched automatically to the figure's text: SKP2, NCOA6, XRCC6, CCNA1, COL1A1, PRKDC, RBL1, ESR1, CDK9, IGFBP3, RB1, E2F1, RAF1, PTEN, PXN, MCC, ABL1, NUMB, TBP, MDM2, BRCA1, DLL1, AR, HDAC1, FBXW7, PSEN1, HEY2, CBL, SORBS1, CDK2, IGF1, CHEK1, SMARCA4, NOTCH1, PTK2, EP300, NOTCH3, CREBBP, RBL2, XIAP, JAG2, MAML1, MYC, MNAT1, JAG1, FYN, UBC, RFC1, MSH6, CCNA2, PCNA, GSK3B, NOTCH2
